Regulator: NARS2
Type: protein
Organism: Homo sapiens
Identifier: Q96I59
Protein name: Asparaginyl-tRNA synthetase

Targets:
1. NARS2 up-regulates the quantity of AMP (small molecule) by chemical modification. PMID 32788587
2. NARS2 up-regulates the quantity of Asn-tRNA(Asn) (small molecule) by chemical modification. PMID 32788587
3. NARS2 up-regulates the quantity of diphosphate(3-) (small molecule) by chemical modification. PMID 32788587
4. NARS2 down-regulates the quantity of ATP(4-) (small molecule) by chemical modification. PMID 32788587
5. NARS2 down-regulates the quantity of asparagine (small molecule) by chemical modification. PMID 32788587
6. NARS2 down-regulates the quantity of tRNA(Asn) (small molecule) by chemical modification. PMID 32788587